Automatic matches of the figure's words to Homo sapiens gene names (unchecked): DNAJB1, HSPA8, APP, HSPH1, HSF1, HSPB1, BAG3, DNAJA4, CRYAB, DNAJA1
Automatic matches of the figure's words to Mus musculus gene names (unchecked): Dnajb1, Hspa8, App, Hsph1, Pd, Hsf1, ap, Hspb1, Bag3, Dnaja4, Cryab, Dnaja1

Caption: Hsf1-regulated gene network. Upregulated genes were analyzed using Ingenuity®Pathway Analysis tools. The network is presented graphically as nodes (genes) and edges (the biological relationships between the nodes). A, activation; E, expression; LO, localization; P, phosphorylation/dephosphorylation; PD, protein-DNA binding; PP, protein-protein binding; T, transcription. Bag3, BAG cochaperone 3; Cryab, αB-crystallin; Dnaja1, DnaJ heat shock protein family (Hsp40) member A1; Dnaja4, DnaJ heat shock protein family (Hsp40) member A4; Dnajb1, DnaJ heat shock protein family (Hsp40) member B1; Hsf1, heat shock transcription factor 1; Hspa1, heat shock protein 1a/b; Hspa8, heat shock protein 8; Hspb1, heat shock protein 1; Hsph1, heat shock 105kDa/110kDa protein 1; Ubc, ubiquitin C.
Paper: Genetic response to low-intensity ultrasound on mouse ST2 bone marrow stromal cells. Yoshiaki Tabuchi, et al. Mol Med Rep. 2021 Mar;23(3):173. PMC7821223, F4
Pathway figure: Hsf1-regulated gene network
